Adra1d (MGI:MGI:106673)
Organism: Mus musculus
Type: Gene Ontology causal activity model

Annotated activities:
- Adra1d has alpha1-adrenergic receptor activity; occurs in heart [direct assay: PMID 12595294]
- Adra1d acts causally upstream of or within norepinephrine-epinephrine vasoconstriction involved in regulation of systemic arterial blood pressure [mutant phenotype: PMID 12595294]
- Adra1d acts causally upstream of or within negative regulation of the force of heart contraction involved in baroreceptor response to increased systemic arterial blood pressure [mutant phenotype: PMID 12595294]